Canonical Wnt signaling pathway
Canonical Wnt signaling in diabetic retinopathy. Qian Chen, et al. Vision Res. 2017 Oct;139:47-58. PMC6636823, F1

The canonical Wnt signaling pathway. (A) In the absence of Wnt, β-catenin (β-cat) interacts with the destruction complex formed by a scaffold protein Axin, casein kinase Iα (CKIα) and glycogen synthase kinase 3 beta (GSK-3b) as well as adenomatous polyposis coli (APC), and is constitutively phosphorylated and degraded. (B) In the presence of Wnt, Wnt binds to frizzled receptor (Fzd) and co-receptor low-density lipoprotein receptor-related protein 5 or 6 (LRP5/6). LPR5/6 is phosphorylated, which leads to the recruitment and phosphorylation of Dishevelled (Dvl). Subsequently, Axin is recruited to the receptor complex and the destruction complex is disassembled, blocking the phosphorylation of soluble cytoplasmic β-cat. β-cat is then stabilized and translocates to the nucleus to activate transcription of target genes.

Automatic matches of the figure's words to Homo sapiens gene names (unchecked): GSK3B, APC, LRP6, LRP5
Automatic matches of the figure's words to Mus musculus gene names (unchecked): Gsk3b, Apc, Lrp6, Lrp5
